Organism: Thermoplasma volcanium (strain ATCC 51530 / DSM 4299 / JCM 9571 / NBRC 15438 / GSS1)

Member: Methionine synthase, gene metE (TV1147), UniProt Q979L4, EC 2.1.1.-
  Cofactors: Zn(2+)
  Function: Catalyzes the transfer of a methyl group to L-homocysteine resulting in methionine formation. The physiological methyl donor is unknown.
  Evidence for the pathway: by sequence model

Pathway: L-methionine biosynthesis via de novo pathway (amino-acid biosynthesis) in Thermoplasma volcanium (strain ATCC 51530 / DSM 4299 / JCM 9571 / NBRC 15438 / GSS1).
